Organism: Homo sapiens

Regulation collected from pathway and interaction resources:
- HTR1B (5-hydroxytryptamine receptor 1B) activates [this gene product] [TRIP; PMID 24269608]
- OPRM1 (Mu-type opioid receptor) inhibits [this gene product] [TRIP; PMID 23911290]
- PPP2CA (Serine/threonine-protein phosphatase 2A catalytic subunit alpha isoform) inhibits [this gene product] [SIGNOR; PMID 20110357]
- PRKACA (cAMP-dependent protein kinase catalytic subunit alpha) activates [this gene product] [PhosphoSite, SIGNOR, iPTMnet; PMID 20110357]
- PRKCB (Protein kinase C beta type) acts on [this gene product] [PhosphoSite; PMID 32290846]
- Signalling regulators without a cited paper, each inhibits [this gene product]: PPP1CA [KEGG]
- AR (Androgen receptor) induces transcription of [this gene product] [GEREDB, HTRIdb; PMID 15947109, 20610535]
- Dephosphorylation at Ser9 by PPP2CA [SIGNOR; PMID 20110357]
- Phosphorylation at Ser9 by PRKACA [PhosphoSite, SIGNOR; PMID 20110357]
- Dephosphorylation at Thr17 by PPP2CA [SIGNOR; PMID 20110357]
- Phosphorylation at Thr17 by PRKACA [PhosphoSite, SIGNOR; PMID 20110357]
- Phosphorylation at Ser1040 by PRKCB [PhosphoSite]
- Phosphorylation at Ser1041 by PRKCB [PhosphoSite]

Intercellular roles and location: extracellular, intracellular, ion channel, peripheral, plasma membrane, receptor, transmembrane, transporter

Target: TRPM8
Identifier: Q7Z2W7
Protein name: Transient receptor potential cation channel subfamily M member 8